Reaction: 3,4-dihydroxybenzoate (MNXM1137687) [side 1] = 3,4-dihydroxybenzoate (MNXM1137687) [side 2]
Mass and charge balanced. Transport between compartments.

The same reaction in each source database:
- BiGG: 3,4-Dihydroxybenzoate [periplasm] = 3,4-Dihydroxybenzoate [extracellular]
- BiGG: 3,4-Dihydroxybenzoate [model boundary] = 3,4-Dihydroxybenzoate [extracellular]
- ModelSEED: Protocatechuate [outside] = Protocatechuate [inside]
- ModelSEED: Protocatechuate [inside] = Protocatechuate [outside]

Names: Protocatechuate outher membrane transport; EX 34dhbz LPAREN e RPAREN; 3,4-dihydroxybenzoate periplasm-cytoplasm transport; 3,4-dihydroxybenzoate transport; Protocatechuate transport; TRANS-RXN-3,4-DIHYDROXYBENZOATE-PERIP; 3,4DHBZt2

Source identifiers: BiGG 3_4DHBZt2, BiGG EX_34dhbz_e, ModelSEED rxn12246, ModelSEED rxn12672
MetaNetX MNXR195428
